Subunit: BTK
Organism: Homo sapiens

Complexes listed under this subunit:
- BTK x2 [PDB; PDB:5fbn, PDB:3p08, PDB:6yyg, PDB:4nwm, PDB:6tuh, PDB:6x3o, PDB:5zz4, PDB:5jrs]